Diseases of Base Excision Repair

Organism: Homo sapiens
Source: Reactome R-HSA-9605308

Germline mutations, single nucleotide polymorphisms (SNPs) and somatic mutations in several genes involved in base excision repair (BER), a DNA repair pathway where a damaged DNA base is excised and replaced with a correct base, are involved in the development of cancer and several other oxidative stress-related diseases. For review, please refer to Fu et al. 2012, Fletcher and Houlston 2010, Brenerman et al. 2014, Patrono et al. 2014, and D'Errico et al. 2017.
References, PMID: 22237395, 25355293, 20414203, 27932076, 25493225

Part of: Diseases of DNA repair
Sub-pathways:
- Defective Base Excision Repair Associated with NEIL3
- Defective Base Excision Repair Associated with OGG1
- Defective Base Excision Repair Associated with NEIL1
- Defective Base Excision Repair Associated with MUTYH
- Defective Base Excision Repair Associated with NTHL1

Genes (sub-pathways included) (5): MUTYH, NEIL1, NEIL3, NTHL1, OGG1